MNXR118482: reaction in the MetaNetX namespace

Reaction: NADH (MNXM10) + all-trans-zeaxanthin (MNXM1364630) + H(+) (MNXM1) + O2 (MNXM735438) = Caloxanthin (MNXM7145) + NAD(+) (MNXM8) + H2O (WATER)
Mass and charge balanced.
EC numbers: 1.14.13

The same reaction in each source database:
- MetaCyc RXN-14016: zeaxanthin + dioxygen + NADH + H+ => caloxanthin + H2O + NAD+
- ModelSEED rxn41308: NADH + O2 + H+ + Zeaxanthin = H2O + NAD + Caloxanthin
